Candidate Homo sapiens genes, from OCR of the figure and alias matching: MAPK9, MAPK8, ELK1, ASS1, EGR1, MAPK10, MAPK3, MAPK1

Caption: This scheme is a summary of Elk-1/Egr-1/GADD45α pathway. Egr-1 directly binds GADD45α promoter and increases the expression of GADD45α, which results in subsequent biological events and finally arrests cell cycle progression.
Paper: Sequential activation of Elk-1/Egr-1/GADD45α by arsenic. Qiwen Shi, et al. Oncotarget. 2014 Jun;5(11):3862-3870. PMC4116526, F7
Pathway figure: Sequential activation of Elk-1/Egr-1/GADD45A by arsenic
